# MFS transporter, OCT family, solute carrier family 22 (organic cation transporter), member 14
KEGG ortholog K08210
Symbol: SLC22A14

Functional classification:
KEGG Orthology (KO) > Brite Hierarchies > Protein families: signaling and cellular processes > Transporters
Transporters > Solute carrier family (SLC) > SLC22: Organic cation/anion/zwitterion transporter
Transporters > Major facilitator superfamily (MFS) > Organic acid transporters > Organic cation transporter (OCT) family

Genes in model organisms:
Homo sapiens (human): SLC22A14
Mus musculus (house mouse): Slc22a14
Rattus norvegicus (rat): Slc22a14

Cross-references:
GO: 0015101
TC: 2.A.1.19
